1,4-dihydroxy-2-naphthoate biosynthesis in Actinobacillus succinogenes (strain ATCC 55618 / DSM 22257 / CCUG 43843 / 130Z)

Class: Quinol/quinone metabolism

Sub-pathway: 1,4-dihydroxy-2-naphthoate from chorismate
Step 2 of 7: 2-succinyl-5-enolpyruvyl-6-hydroxy-3-cyclohexene-1-carboxylate synthase, gene menD (Asuc_0785), UniProt A6VMF8, EC 2.2.1.9
  isochorismate + 2-oxoglutarate + H(+) = 5-enolpyruvoyl-6-hydroxy-2-succinyl-cyclohex-3-ene-1-carboxylate + CO2 [RHEA:25593]
  Cofactors: Mg(2+), Mn(2+), thiamine diphosphate
  Function: Catalyzes the thiamine diphosphate-dependent decarboxylation of 2-oxoglutarate and the subsequent addition of the resulting succinic semialdehyde-thiamine pyrophosphate anion to isochorismate to yield 2-succinyl-5-enolpyruvyl-6-hydroxy-3-cyclohexene-1-carboxylate (SEPHCHC).
  Evidence for the pathway: by sequence model
